Target: ATP6AP1+ATP6AP2+ATP6V0A2+ATP6V0B+ATP6V0C+ATP6V0D2+ATP6V0E1+ATP6V1A+ATP6V1B1+ATP6V1C1+ATP6V1D+ATP6V1E2+ATP6V1F+ATP6V1G2+ATP6V1H+RNASEK+TCIRG1
Organism: Homo sapiens
Identifier: complex of O15342_O75787_O95670_P15313_P21283_P27449_P38606_Q13488_Q15904_Q16864_Q6P5S7_Q8N8Y2_Q96A05_Q99437_Q9UI12_Q9Y487_Q9Y5K8

Regulation collected from pathway and interaction resources:
1. KRAS (GTPase KRas) activates ATP6AP1+ATP6AP2+ATP6V0A2+ATP6V0B+ATP6V0C+ATP6V0D2+ATP6V0E1+ATP6V1A+ATP6V1B1+ATP6V1C1+ATP6V1D+ATP6V1E2+ATP6V1F+ATP6V1G2+ATP6V1H+RNASEK+TCIRG1 [SIGNOR; PMID 31827278]